MNXR163308: Dagpf180181tg

Reaction: Diacylglycerol(plasmodium,C18:0,C18:1) [side 1] = Diacylglycerol(plasmodium,C18:0,C18:1) [side 2]
Mass and charge balanced. Transport between compartments.
Compounds:
- Diacylglycerol(plasmodium,C18:0,C18:1) (MNXM1092770; biggM:dag_pf_18_0_18_1)

The same reaction in each source database:
- BiGG dag_pf_18_0_18_1tg (Dagpf180181tg): Diacylglycerol(plasmodium,C18:0,C18:1) [Golgi] = Diacylglycerol(plasmodium,C18:0,C18:1) [cytosol]
